Organism: Drosophila melanogaster

Receptors in cell-cell communication lists:
Tl (Protein toll): listed by FlyPhoneDB, FlyPhoneDB2; Toll signaling pathway; high rank; annotation
Toll-7 (Toll-like receptor 7): listed by FlyPhoneDB, FlyPhoneDB2; Toll signaling pathway; high rank; annotation

Ligand: spz
Protein name: Protein spaetzle